Organism: Homo sapiens
Source: TCDB, family

Members (5):
1. SHISA5, SHISA6, SHISA7, SHISA8, SHISA9

Category: Shisa6 Regulator of Short-term Neuronal Synaptic Plasticity (Shisa)